Drug: Dopamantine (USAN/INN)
KEGG drug D03890

## Properties
Formula: C19H25NO3
Exact mass: 315.1834
Mol weight: 315.41

## Efficacy
Antiparkinsonian

## Comment
adamantane derivative

## Cross-references
CAS: 39907-68-1
PubChem: 17397974
LigandBox: D03890
NIKKAJI: J16.570K
